A human disease entry

## Genes
* PRLR (prolactin receptor)

## Pathways
* PI3K-Akt signaling pathway (hsa04151)
* JAK-STAT signaling pathway (hsa04630)
* Prolactin signaling pathway (hsa04917)

## Networks
* Hormone/cytokine signaling (nt06325)
* JAK-STAT signaling (nt06518)

## Drugs
* Bromocriptine mesylate
* Cabergoline

This disease is Hyperprolactinemia.
KEGG disease H01388
Category: Endocrine and metabolic disease

Hyperprolactinemia (HPRL) unrelated to pregnancy is a disorder characterized by excess production of prolactin (PRL) and may result in infertility, hypogonadism, and galactorrhea. Such nonphysiological hyperprolactinemia is caused mainly by drugs or by tumors in the anterior pituitary gland, which are usually identifiable by means of magnetic resonance imaging (MRI). Some cases are due to prolactinomas and lesions in the pituitary stalk. A human germline PRLR mutation has been found in familial isolated hyperprolactinemia.

## Classification
* Human diseases in ICD-11 classification > 05 Endocrine, nutritional or metabolic diseases > Endocrine diseases > Disorders of the pituitary hormone system > 5A60  Hyperfunction of pituitary gland
* Pathway-based classification of diseases > Signal transduction > nt06518  JAK-STAT signaling
* Pathway-based classification of diseases > Endocrine system > nt06325  Hormone/cytokine signaling

## Comment
* See also H01607

## Cross-references
* ICD-11: 5A60.1
* ICD-10: E22.1
* MeSH: D006966
* OMIM: 615555

## References
* Newey PJ et al. Mutant prolactin receptor and familial hyperprolactinemia. N Engl J Med 369:2012-20 (2013) PMID:24195502 [PRLR]
